Tyrosinase (TYR, UniProt P14679)

Organism: Homo sapiens
Cofactors: 2 Copper
EC: 1.14.18.1

Function
This is a copper-containing oxidase that functions in the formation of pigments such as melanins and other polyphenolic compounds. Catalyzes the rate-limiting conversions of tyrosine to DOPA, DOPA to DOPA-quinone and possibly 5,6-dihydroxyindole to indole-5,6 quinone.

Reactions catalysed
2 L-Dopa + Oxygen => 2 Dopaquinone + 2 Water
2 Hydroquinone + Oxygen => 2 Quinone + 2 Water
Tyramine + Oxygen => Dopamine + Water
L-Dopachrome + Oxygen => 5,6-Dihydroxyindole + Water
5,6-Dihydroxyindole + Oxygen => Indole-5,6-quinone + Water
2 5,6-Dihydroxyindole-2-carboxylic acid + Oxygen => Melanin + Water
Tyramine + Oxygen => L-Dopa + Water
5,6-Dihydroxyindole + Oxygen + reduced electron acceptor => Indole-5,6-quinone + 2 Water + oxidized electron acceptor
5,6-Dihydroxyindole-2-carboxylic acid + Oxygen + reduced electron acceptor => Indole-5,6-quinone-2-carboxylate + 2 Water + oxidized electron acceptor